Organism: Homo sapiens
Source: miRTarBase
Content: experimentally tested microRNA to target interactions; genes are those of the organism named

Weak evidence from HITS-CLIP, PMID 19536157 (3):
- NAV1 (neuron navigator 1)
- SSH3 (slingshot protein phosphatase 3)
- STK25 (serine/threonine kinase 25)

Weak evidence from HITS-CLIP, PMID 23313552 (2):
JARID2, NUGGC

Weak evidence from HITS-CLIP, PMID 23824327 (2):
- GPR21 (G protein-coupled receptor 21)
- ADAT1 (adenosine deaminase tRNA specific 1)

Weak evidence from PAR-CLIP, PMID 20371350 (2):
ZNF507, PRRC2B

Weak evidence from PAR-CLIP, PMID 22291592 (1):
ZNF396

Weak evidence from PAR-CLIP, PMID 23446348 (2):
SNRPB, ZNF280B

Weak evidence from PAR-CLIP, PMID 23592263 (5):
CDKN1A, G3BP1, GATAD2A, LDLR, PTMA

Weak evidence from PAR-CLIP, PMID 26701625 (11):
ARHGAP29 CCAR2 CTBP1 FBRS FBXL14 FOXK1 FSCN1 HSPG2 IQCE KANK2 RCOR1

Weak evidence from PAR-CLIP, PMID 27292025 (8):
POU4F1, CORO7, SPTBN5, MRAS, NEURL4, RERE, YPEL4, LRRC1

microRNA: hsa-miR-4681
